microRNA: hsa-miR-7151-5p
Species: Homo sapiens
Database: miRTarBase
Content: experimentally tested microRNA to target interactions; genes are those of the organism named

Weak evidence from HITS-CLIP, PMID 19536157 (9):
ARMCX6, CFHR3, DDHD1, EBF4, GLUD1, GLUD2, RNF222, SPRTN, ZNF292

Weak evidence from HITS-CLIP, PMID 23313552 (1):
GATAD2B

Weak evidence from HITS-CLIP, PMID 23824327 (23):
ILRUN PRRG4 PCK1 FGD1 SH3D19 SETBP1 STK25 DYRK1A GPX6 IFT38 HS3ST5 KANK2 GATAD1 RCAN1 ID3 PIK3C2B DUSP10 APOB TIMM8A OXSR1 TBR1 MGLL GALNT8

Weak evidence from HITS-CLIP, PMID 27418678 (2):
- FOSL2 (FOS like 2, AP-1 transcription factor subunit)
- TIMM22 (translocase of inner mitochondrial membrane 22)

Weak evidence from PAR-CLIP, PMID 20371350 (6):
SLC6A17 CDKN1B YTHDF1 TES CAPZA2 IGF1R

Weak evidence from PAR-CLIP, PMID 21572407 (4):
BAG4 GAL PHLPP2 RGR

Weak evidence from PAR-CLIP, PMID 22012620 (8):
ACBD7, AMOTL1, ATXN1L, C1orf56, DCAF12L2, GREB1, IFNGR2, ZNF567

Weak evidence from PAR-CLIP, PMID 22291592 (1):
MBD5

Weak evidence from PAR-CLIP, PMID 23446348 (4):
- ZXDB (zinc finger X-linked duplicated B)
- PDE10A (phosphodiesterase 10A)
- INSIG2 (insulin induced gene 2)
- SLC35E3 (solute carrier family 35 member E3)

Weak evidence from PAR-CLIP, PMID 23592263 (5):
CASP16P, ANKRD50, AP1G1, ZNF644, ARL5B

Weak evidence from PAR-CLIP, PMID 24398324 (2):
ZNF460 LITAF

Weak evidence from PAR-CLIP, PMID 26701625 (4):
- CCDC127 (coiled-coil domain containing 127)
- MARK2 (microtubule affinity regulating kinase 2)
- SERTAD2 (SERTA domain containing 2)
- SGTA (small glutamine rich tetratricopeptide repeat co-chaperone alpha)

Weak evidence from PAR-CLIP, PMID 27292025 (1):
- DNAJB9 (DnaJ heat shock protein family (Hsp40) member B9)
